Organism: Vibrionales
Source: RegPrecise 3
Regulator type: Transcription factor
Regulation mode: repressor
Genomes: Vibrio vulnificus CMCP6 (10 genes); Vibrio parahaemolyticus RIMD 2210633 (9 genes); Vibrio cholerae O1 biovar eltor str. N16961 (9 genes); Photobacterium profundum SS9 (8 genes); Vibrio angustum S14 (9 genes); Vibrio shilonii AK1 (8 genes); Vibrio splendidus LGP32 (8 genes); Vibrio harveyi ATCC BAA-1116 (9 genes)
Most common sites: TGTTAAACACTTGTTTAAAA, ATTTAAACAAGTGTTTGAGA, TTTCAAACAGTTGTTTAATA, ATTTAAACGCATGTTTGATA, TTTCAAACAGTTGTTTGATA, ATGTAAACAAATGTTTGAAA

Regulated gene orthologs, most conserved first:
- fadH (2,4-dienoyl-CoA reductase [NADPH] (EC 1.3.1.34)): 8 of 8 genomes (VV1_3132, VP2151, VC1993, PBPRA2594, VAS14_05978, VSAK1_03494, VS_0938, VIBHAR_03043)
- fadB (Enoyl-CoA hydratase (EC 4.2.1.17) / Delta(3)-cis-delta(2)-trans-enoyl-CoA isomerase (EC 5.3.3.8) / 3-hydroxyacyl-CoA dehydrogenase (EC 1.1.1.35) / 3-hydroxybutyryl-CoA epimerase (EC 5.1.2.3)): 8 of 8 genomes (VV1_0981, VP0030, VC2758, PBPRA0064, VAS14_22297, VSAK1_12702, VS_0041, VIBHAR_00460)
- fadA (3-ketoacyl-CoA thiolase (EC 2.3.1.16) @ Acetyl-CoA acetyltransferase (EC 2.3.1.9)): 8 of 8 genomes (VV1_0982, VP0029, VC2759, PBPRA0063, VAS14_22302, VSAK1_12697, VS_0040, VIBHAR_00459)
- fadI (3-ketoacyl-CoA thiolase (EC 2.3.1.16) @ Acetyl-CoA acetyltransferase (EC 2.3.1.9)): 8 of 8 genomes (VV1_1975, VP2209, VC1046, PBPRA0961, VAS14_17336, VSAK1_03244, VS_0864, VIBHAR_03121)
- fadJ (Enoyl-CoA hydratase (EC 4.2.1.17) / Delta(3)-cis-delta(2)-trans-enoyl-CoA isomerase (EC 5.3.3.8) / 3-hydroxyacyl-CoA dehydrogenase (EC 1.1.1.35) / 3-hydroxybutyryl-CoA epimerase (EC 5.1.2.3)): 8 of 8 genomes (VV1_1976, VP2208, VC1047, PBPRA0962, VAS14_17341, VSAK1_03249, VS_0865, VIBHAR_03120)
- fadD (Long-chain-fatty-acid--CoA ligase (EC 6.2.1.3)): 8 of 8 genomes (VV1_0136, VP0870, VC1985, PBPRB0510, VAS14_14924, VSAK1_09078, VS_2220, VIBHAR_01379)
- psrA (Predicted transcriptional regulator for fatty acid degradation PsrA, TetR family): 7 of 8 genomes (VV1_2832, VP1229, VC1741, VAS14_00861, VSAK1_06350, VS_1841, VIBHAR_02639)
- fadE (Acyl-CoA dehydrogenase, short-chain specific (EC 1.3.99.2)): 7 of 8 genomes (VV1_2831, VP1230, VC1740, VAS14_00866, VSAK1_06345, VS_1840, VIBHAR_02638)
- mdh (Malate synthase (EC 2.3.3.9)): 4 of 8 genomes (VV1_0450, VP0583, VC0734, VIBHAR_01041)
- SO3908 (Enoyl-CoA hydratase (EC 4.2.1.17)): 1 of 8 genomes (PBPRA2339)
- fadL2 (Long-chain fatty acid transport protein): 1 of 8 genomes (PBPRA2573)

Regulog: PsrA - Vibrionales
Biological process: Fatty acid degradation
Effector: Oleate
Regulator family: TetR
